microRNA: hsa-miR-519d-3p
Species: Homo sapiens
Database: DIANA-TarBase

Experimentally supported targets (59):
ABCA1 AHR ALDH1A3 AP2M1 ARHGEF28 ATL3 CDK17 CDKN1A CDKN2C CENPF CNOT12 CXCL8 DAB2 DAZAP2 DLC1 DNAJB11 EFCAB14 EIF4G2 FOXP1 HERPUD1 HSPA9 HYOU1 IGF2R KLF10 LPXN
MIDN NCOA3 PARVA PDP1 PFN2 PHLDA1 PKD1 PLXNA1 PPP2R5C PRNP PRRX1 RAB3GAP2 RASA2 RASD1 RPL4 RPS27A SBNO1 SERPINE1 SH3RF1 SOWAHC SRGAP1 STK38 TGFBR2 TNRC6A TRIM8
TXNIP UBA1 USP34 VPS13C WASF2 WEE1 ZFP36 ZFP91 ZNFX1
